Pathway: LPS lipid A biosynthesis
Organism: Campylobacter jejuni subsp. jejuni serotype O:2 (strain ATCC 700819 / NCTC 11168)

Class: Bacterial outer membrane biogenesis

Member: Bifunctional protein GlmU, gene glmU (Cj0821), UniProt Q9PPA2, EC 2.7.7.23, 2.3.1.157
  alpha-D-glucosamine 1-phosphate + acetyl-CoA = N-acetyl-alpha-D-glucosamine 1-phosphate + CoA + H(+) [RHEA:13725]
  N-acetyl-alpha-D-glucosamine 1-phosphate + UTP + H(+) = UDP-N-acetyl-alpha-D-glucosamine + diphosphate [RHEA:13509]
  Cofactors: Mg(2+)
  Location: Cytoplasm
  Function: Catalyzes the last two sequential reactions in the de novo biosynthetic pathway for UDP-N-acetylglucosamine (UDP-GlcNAc). The C-terminal domain catalyzes the transfer of acetyl group from acetyl coenzyme A to glucosamine-1-phosphate (GlcN-1-P) to produce N-acetylglucosamine-1-phosphate (GlcNAc-1-P), which is converted into UDP-GlcNAc by the transfer of uridine 5-monophosphate (from uridine 5-triphosphate), a reaction catalyzed by the N-terminal domain.
  Evidence for the pathway: by sequence model
Member: Lipid-A-disaccharide synthase, gene lpxB (Cj0288c), UniProt Q9PIK8, EC 2.4.1.182
  a lipid X + a UDP-2-N,3-O-bis[(3R)-3-hydroxyacyl]-alpha-D-glucosamine = a lipid A disaccharide + UDP + H(+) [RHEA:67828]
  Function: Condensation of UDP-2,3-diacylglucosamine and 2,3-diacylglucosamine-1-phosphate to form lipid A disaccharide, a precursor of lipid A, a phosphorylated glycolipid that anchors the lipopolysaccharide to the outer membrane of the cell.
Member: UDP-3-O-acylglucosamine N-acyltransferase, gene lpxD (Cj0576), UniProt Q9PHU0, EC 2.3.1.191
  a UDP-3-O-[(3R)-3-hydroxyacyl]-alpha-D-glucosamine + a (3R)-hydroxyacyl-[ACP] = a UDP-2-N,3-O-bis[(3R)-3-hydroxyacyl]-alpha-D-glucosamine + holo-[ACP] + H(+) [RHEA:53836]
  Evidence for the pathway: by sequence model
